Pathway figure: TLR4 signaling – a converged immune response pathway for hemorrhagic shock and septic shock
Paper: Modulation of Acetylation: Creating a Pro-survival and Anti-Inflammatory Phenotype in Lethal Hemorrhagic and Septic Shock. Yongqing Li, et al. J Biomed Biotechnol. 2011;2011:523481. PMC3051174, F3
Text mining of the figure suggests these Homo sapiens genes: MYD88, IRF3, TLR4

Caption: TLR4 signaling – a converged immune response pathway for hemorrhagic shock and septic shock. TLR4 not only serves as a key sensor of pathogen-associated molecular patterns (PAMPs) but also is proposed recently to act as a receptor for some endogenous molecules called “alarmins”. HDACIs block TLR4 signaling at multiple steps; therefore, they can inhibit immune response for both hemorrhagic shock and septic shock.
